YPL205C (SGD:S000006126)
Organism: Saccharomyces cerevisiae S288C
Type: Gene Ontology causal activity model

Annotated activities:
- YPL205C acts in ascospore formation [high throughput mutant phenotypic: PMID 12586695]
- YPL205C has no recorded molecular function [no data found: GO_REF:0000015]
Other statements:
- YPL205C has no recorded location [no data found: GO_REF:0000015]